Pathway figure: Selumetinib sensitive (green) cell lines show higher MEK-functional-activation and/or lower compensatory-resistance signature expression
Paper: Transcriptional Pathway Signatures Predict MEK Addiction and Response to Selumetinib (AZD6244). Jonathan R. Dry, et al. Cancer Res. ;70(6):2264-2273. PMC3166660, F5
Text mining of the figure suggests these Homo sapiens genes: BRAF, ARAF, RASA2, RAF1, RASA1, RASA3

Caption: Selumetinib sensitive (green) cell lines show higher MEK-functional-activation and/or lower compensatory-resistance signature expression. The converse is true of resistant (red) cell lines, and cells of intermediate sensitivity (gray) lie in between. In no cases is high compensatory-resistance expression seen without expression of MEK-functional-activation, suggesting that the mechanisms represented by these signatures are not mutually exclusive. A, the threshold at which optimal separation of sensitive from resistant cell lines is achieved in the mixed-tumor/melanoma cell panels is illustrated with a dotted line. B, consistent separation at the same threshold is achieved in an independent panel of colon cell lines, where all BRAF-mutant tumors show high expression of the MEK-functional-activation signature. C, signatures also show a consistent trend relative to response in an independent breast cell panel, where higher MEK-functional-activation expression is predominantly seen in the basal/mesenchymal subtype known to show higher activity of MEK (). As expression in this breast panel was measured using a different gene expression platform, threshold values are not directly comparable to those in A and B.
